TBC 3214
Rattus norvegicus, Comparative Toxicogenomics Database, MeSH C424912

TBC 3214 results in decreased expression of mRNA:
- Agt, Edn1, Tgfb1 (PMID 15580650)

TBC 3214 results in decreased expression of protein:
- Agt, Edn1, Tgfb1 (PMID 15580650)
